Organism: Escherichia coli K-12 MG1655
Source: RegulonDB 14.5
Location: 1323220-1326641, forward strand
Promoter sequences: the transcription start is the capital letter

Genes in order:
1. rnm (b1266): RNase AM
2. yciO (b1267): putative RNA-binding protein YciO
3. yciQ (b1268): DUF2207 domain-containing protein YciQ

Transcription units:
- rnm, yciO, yciQ, from promoter yciVp, start -32 from rnm, sequence cgatgattaattgtcaacagctcatttcagaatatttgccagaaccgttatgatgtcggcGcaaaaaacattatccagaac. Weak evidence.

Operon: yciVOQ
